T-box(Phe) - Bacillales
Bacillales, RegPrecise 3

Biological process: Amino acid metabolism
Effector: Phe-tRNA
Regulator family: RF00230
Regulator type: RNA regulatory element
Genomes: Bacillus clausii KSM-K16 (2 genes); Oceanobacillus iheyensis HTE831 (2 genes); Bacillus subtilis subsp. subtilis str. 168 (2 genes); Bacillus cereus ATCC 14579 (2 genes); Geobacillus kaustophilus HTA426 (2 genes); Bacillus halodurans C-125 (2 genes); Bacillus licheniformis DSM 13 (2 genes); Bacillus pumilus SAFR-032 (2 genes); Paenibacillus sp. JDR-2 (2 genes); Bacillus amyloliquefaciens FZB42 (2 genes); Anoxybacillus flavithermus WK1 (2 genes)

Regulated gene orthologs, most conserved first:
- pheS (Phenylalanyl-tRNA synthetase alpha chain (EC 6.1.1.20)): 11 of 11 genomes (ABC2680, OB2131, BSU28640, BC4561, GK2707, BH3111, BLi03016, BPUM_2522, Pjdr2_1383, RBAM_025710, Aflv_0542)
- pheT (Phenylalanyl-tRNA synthetase beta chain (EC 6.1.1.20)): 11 of 11 genomes (ABC2679, OB2130, BSU28630, BC4560, GK2706, BH3110, BLi03015, BPUM_2521, Pjdr2_1384, RBAM_025700, Aflv_0543)
